Caption: Pathway by which Pg-C-EE inhibits melanogenesis and ROS generation. α-MSH, α-melanocyte–stimulating hormone; AP-1, activator protein 1; cAMP, cyclic adenosine monophosphate; CREB, cAMP response element binding; ERK, extracellular signal-regulated kinase; HO-1, heme oxygenase-1; HYAL, hyaluronidase; JNK, c-Jun N-terminal kinase; L-DOPA, L-dopamine; MMP, matrix metalloproteinase; Pg-C-EE, Panax ginseng calyx ethanol extract; PKA, Protein kinase A; ROS, reactive oxygen species; TYRP, tyrosinase-related protein; UVB, ultraviolet B.
Paper: Antimelanogenesis and skin-protective activities of Panax ginseng calyx ethanol extract. Jeong-Ook Lee, et al. J Ginseng Res. 2018 Jul;42(3):389-399. PMC6026384, F6
Pathway figure: Pathway by which Pg-C-EE inhibits melanogenesis and ROS generation
